Ortholog: light-harvesting complex II chlorophyll a/b binding protein 1
KEGG ortholog K08912
Symbol: LHCB1

Pathways
- Photosynthesis - antenna proteins (map00196)
- Metabolic pathways (map01100)

Functional classification
- KEGG Orthology (KO) > Brite Hierarchies > Protein families: metabolism > Photosynthesis proteins
- Photosynthesis proteins > Antenna proteins > Light-harvesting chlorophyll-protein complex (LHC) - Plant, Green alga [OT] > LHCII

Genes in model organisms
- Arabidopsis thaliana (thale cress): CAB3, CAB2, CAB1, LHB1B2, LHB1B1
- Oryza sativa japonica (Japanese rice): CAB2R, 4324705, CAB1R

References
- McGrath JM et al. Sequence of the fourth and fifth Photosystem II type I chlorophyll a/b-binding protein genes of Arabidopsis thaliana and evidence for the presence of a full complement of the extended CAB gene family. Plant Mol Biol 19:725-33 (1992) PMID:1643279
